Organism: Mycobacterium marinum (strain ATCC BAA-535 / M)

Member: Pup--protein ligase, gene pafA (MMAR_3083), UniProt B2HFV4, EC 6.3.1.19
  ATP + [prokaryotic ubiquitin-like protein]-L-glutamate + [protein]-L-lysine = ADP + phosphate + N(6)-([prokaryotic ubiquitin-like protein]-gamma-L-glutamyl)-[protein]-L-lysine.
  Evidence for the pathway: by sequence model

Pathway: protein pupylation (protein modification) in Mycobacterium marinum (strain ATCC BAA-535 / M).
